A KEGG ortholog group

## Diseases
* Amelogenesis imperfecta (H00615)

## Functional classification
* KEGG Orthology (KO) > Brite Hierarchies > Protein families: genetic information processing > Transcription factors
* Transcription factors > Eukaryotic type > Zinc finger > Cys2His2 SP/KLF family and related proteins

The ortholog described above: transcription factor Sp6
KEGG ortholog K09196
Symbol: SP6

## Genes in model organisms
* Homo sapiens (human): SP6
* Mus musculus (house mouse): Sp6
* Rattus norvegicus (rat): Sp6
* Danio rerio (zebrafish): sp6

## References
* Suske G et al. Mammalian SP/KLF transcription factors: bring in the family. Genomics 85:551-6 (2005) doi:10.1016/j.ygeno.2005.01.005
* Bouwman P and Philipsen S. Regulation of the activity of Sp1-related transcription factors. Mol Cell Endocrinol 195:27-38 (2002) doi:10.1016/S0303-7207(02)00221-6
* Safe S and Abdelrahim M. Sp transcription factor family and its role in cancer. Eur J Cancer 41:2438-48 (2005) doi:10.1016/j.ejca.2005.08.006
